MNXR152933: Succinyl-CoA:enzyme N6-(dihydrolipoyl)lysine S-succinyltransferase Citrate cycle (TCA cycle)

Reaction: succinyl-CoA (MNXM1104774) + (R)-dihydrolipoamide (MNXM1277) + H(+) (MNXM1) = CoA (MNXM727276) + S(8)-succinyldihydrolipoamide (MNXM735015)
Mass and charge balanced.
EC numbers: 2.3.1.61 (dihydrolipoyllysine-residue succinyltransferase)

The same reaction in each source database:
- BiGG r0556 (Succinyl-CoA:enzyme N6-(dihydrolipoyl)lysine S-succinyltransferase Citrate cycle (TCA cycle)): Coenzyme A + S-Succinyldihydrolipoamide = Dihydrolipoamide C8H17NOS2 + Succinyl-CoA
- VMH r0556: Succinyl-CoA + dihydrolipoamide => Coenzyme A + S-Succinyldihydrolipoamide
- VMH r0556c: dihydrolipoamide + Succinyl-CoA => Coenzyme A + S-Succinyldihydrolipoamide
- VMH r0556ci: dihydrolipoamide + Succinyl-CoA => Coenzyme A + S-Succinyldihydrolipoamide
